RHEA:25888: quinolinate synthase (part 2 of 2)

Enzyme classification: EC 2.5.1.72, quinolinate synthase
Equation: iminosuccinate + dihydroxyacetone phosphate = quinolinate + phosphate + 2 H2O + H(+)
Participants:
- iminosuccinate [iminoaspartate(1−)]: CHEBI:77875; formula C4H4NO4, charge -1; SMILES [NH2+]=C(CC(=O)[O-])C(=O)[O-]
- dihydroxyacetone phosphate [glycerone phosphate(2−)]: CHEBI:57642; formula C3H5O6P, charge -2; SMILES O=C(CO)COP(=O)([O-])[O-]
- quinolinate [quinolinate(2−)]: CHEBI:29959; formula C7H3NO4, charge -2; SMILES O=C([O-])c1cccnc1C(=O)[O-]
- phosphate [hydrogenphosphate]: CHEBI:43474; formula HO4P, charge -2; SMILES O=P([O-])([O-])O
- H(+) [hydron]: CHEBI:15378; formula H, charge 1; SMILES [H+]
- 2 x H2O [water]: CHEBI:15377; formula H2O, charge 0; SMILES O
Reaction SMILES (left to right): [NH2+]=C(CC(=O)[O-])C(=O)[O-].O=C(CO)COP(=O)([O-])[O-]>>O=C([O-])C1=CC=CN=C1C(=O)[O-].O=P([O-])([O-])O.[H]O[H].[H]O[H].[H+]
Status: approved, chemically balanced.
Gene Ontology function: GO:0008987 quinolinate synthetase A activity
Cross-references: EcoCyc QUINOLINATE-SYNTHA-RXN; MetaCyc QUINOLINATE-SYNTHA-RXN; KEGG R04292

- Methanopyrus kandleri (strain AV19 / DSM 6324 / JCM 9639 / NBRC 100938): nadA, Quinolinate synthase (Q8TZ66; physiological direction left-to-right; by similarity)
- Methanoregula boonei (strain DSM 21154 / JCM 14090 / 6A8): nadA, Quinolinate synthase (A7IA72; physiological direction left-to-right; by sequence model)
- Methanosarcina acetivorans (strain ATCC 35395 / DSM 2834 / JCM 12185 / C2A): nadA2, Quinolinate synthase 2 (Q8TME2; physiological direction left-to-right; by sequence model); nadA1, Quinolinate synthase 1 (Q8TS46; physiological direction left-to-right; by sequence model)
- Methanosarcina barkeri (strain Fusaro / DSM 804): nadA, Quinolinate synthase (Q46BD7; physiological direction left-to-right; by sequence model)
- Methanosarcina mazei (strain ATCC BAA-159 / DSM 3647 / Goe1 / Go1 / JCM 11833 / OCM 88) (Methanosarcina frisia): nadA, Quinolinate synthase (Q8PV98; physiological direction left-to-right; by sequence model)
- Methanothermobacter thermautotrophicus (strain ATCC 29096 / DSM 1053 / JCM 10044 / NBRC 100330 / Delta H) (Methanobacterium thermoautotrophicum): nadA, Quinolinate synthase (O27855; physiological direction left-to-right; by sequence model)
- Microcystis aeruginosa (strain NIES-843 / IAM M-2473): nadA, Quinolinate synthase (B0JLU4; physiological direction left-to-right; by sequence model)
- Mycobacterium avium (strain 104): nadA, Quinolinate synthase (A0QHI6; physiological direction left-to-right; by sequence model)
- Mycobacterium bovis (strain ATCC BAA-935 / AF2122/97): nadA, Quinolinate synthase (P65498; physiological direction left-to-right; by sequence model)
- Mycobacterium bovis (strain BCG / Pasteur 1173P2): nadA, Quinolinate synthase (A1KJ10; physiological direction left-to-right; by sequence model)
- Mycobacterium bovis (strain BCG / Tokyo 172 / ATCC 35737 / TMC 1019): nadA, Quinolinate synthase (C1ANL6; physiological direction left-to-right; by sequence model)
- Mycobacterium leprae (strain Br4923): nadA, Quinolinate synthase (B8ZR90; physiological direction left-to-right; by sequence model)
- Mycobacterium leprae (strain TN): nadA, Quinolinate synthase (Q49622; physiological direction left-to-right; by sequence model)
- Mycobacterium sp. (strain JLS): nadA, Quinolinate synthase (A3Q137; physiological direction left-to-right; by sequence model)
- Mycobacterium sp. (strain KMS): nadA, Quinolinate synthase (A1UHL4; physiological direction left-to-right; by sequence model)
- Mycobacterium sp. (strain MCS): nadA, Quinolinate synthase (Q1B7F9; physiological direction left-to-right; by sequence model)
- Mycobacterium tuberculosis (strain ATCC 25177 / H37Ra): nadA, Quinolinate synthase (A5U2V0; physiological direction left-to-right; by sequence model)
- Mycobacterium tuberculosis (strain ATCC 25618 / H37Rv): nadA, Quinolinate synthase (P9WJK1; physiological direction left-to-right; by sequence model)
- Mycobacterium tuberculosis (strain CDC 1551 / Oshkosh): nadA, Quinolinate synthase (P9WJK0; physiological direction left-to-right; by sequence model)
- Mycolicibacterium gilvum (strain PYR-GCK) (Mycobacterium gilvum (strain PYR-GCK)): nadA, Quinolinate synthase (A4T9M4; physiological direction left-to-right; by sequence model)
- Mycolicibacterium paratuberculosis (strain ATCC BAA-968 / K-10) (Mycobacterium paratuberculosis): nadA, Quinolinate synthase (Q740Q3; physiological direction left-to-right; by sequence model)
- Neisseria gonorrhoeae (strain ATCC 700825 / FA 1090): nadA, Quinolinate synthase (Q5F6I7; physiological direction left-to-right; by sequence model)
- Neisseria meningitidis serogroup A / serotype 4A (strain DSM 15465 / Z2491): nadA, Quinolinate synthase (Q9JSX6; physiological direction left-to-right; by sequence model)
- Neisseria meningitidis serogroup B (strain ATCC BAA-335 / MC58): nadA, Quinolinate synthase (Q9K105; physiological direction left-to-right; by sequence model)
- Neisseria meningitidis serogroup C (strain 053442): nadA, Quinolinate synthase (A9M2J9; physiological direction left-to-right; by sequence model)
- Neisseria meningitidis serogroup C / serotype 2a (strain ATCC 700532 / DSM 15464 / FAM18): nadA, Quinolinate synthase (A1KVN9; physiological direction left-to-right; by sequence model)
- Nicotiana tabacum (Common tobacco): QS, Quinolinate synthase, chloroplastic (A0A1S4BZI5; by similarity); QS, Quinolinate synthase, chloroplastic (A0A1S4CB73; by similarity)
- Nocardioides sp. (strain ATCC BAA-499 / JS614): nadA, Quinolinate synthase (A1SLG6; physiological direction left-to-right; by sequence model)
- Nostoc punctiforme (strain ATCC 29133 / PCC 73102): nadA, Quinolinate synthase (B2IYC1; physiological direction left-to-right; by sequence model)
- Nostoc sp. (strain PCC 7120 / SAG 25.82 / UTEX 2576): nadA, Quinolinate synthase (Q8YN94; physiological direction left-to-right; by sequence model)
- Oryza sativa subsp. japonica (Rice): QS, Quinolinate synthase, chloroplastic (Q2QTL0; by similarity)
- Paraburkholderia phymatum (strain DSM 17167 / CIP 108236 / LMG 21445 / STM815) (Burkholderia phymatum): nadA, Quinolinate synthase (B2JDZ5; physiological direction left-to-right; by sequence model)
- Pectobacterium atrosepticum (strain SCRI 1043 / ATCC BAA-672) (Erwinia carotovora subsp. atroseptica): nadA, Quinolinate synthase (Q6D7E7; physiological direction left-to-right; by sequence model)
- Pectobacterium carotovorum subsp. carotovorum (strain PC1): nadA, Quinolinate synthase (C6DCF2; physiological direction left-to-right; by sequence model)
- Pelobacter propionicus (strain DSM 2379 / NBRC 103807 / OttBd1): nadA, Quinolinate synthase (A1AUZ4; physiological direction left-to-right; by sequence model)
- Photobacterium profundum (strain SS9): nadA, Quinolinate synthase (Q6LP50; physiological direction left-to-right; by sequence model)
- Photorhabdus laumondii subsp. laumondii (strain DSM 15139 / CIP 105565 / TT01) (Photorhabdus luminescens subsp. laumondii): nadA, Quinolinate synthase (Q7N6S3; physiological direction left-to-right; by sequence model)
- Prochlorococcus marinus (strain MIT 9303): nadA, Quinolinate synthase (A2C9Z7; physiological direction left-to-right; by sequence model)
- Prochlorococcus marinus (strain MIT 9313): nadA, Quinolinate synthase (Q7V7S6; physiological direction left-to-right; by sequence model)
- Prosthecochloris aestuarii (strain DSM 271 / SK 413): nadA, Quinolinate synthase (B4S6K6; physiological direction left-to-right; by sequence model)
- Pseudoalteromonas translucida (strain TAC 125): nadA, Quinolinate synthase (Q3IJ06; physiological direction left-to-right; by sequence model)
- Pseudomonas aeruginosa (strain ATCC 15692 / DSM 22644 / CIP 104116 / JCM 14847 / LMG 12228 / 1C / PRS 101 / PAO1): nadA, Quinolinate synthase (Q9I4W9; physiological direction left-to-right; by sequence model)
- Pseudomonas aeruginosa (strain UCBPP-PA14): nadA, Quinolinate synthase (Q02IG9; physiological direction left-to-right; by sequence model)
- Pseudomonas entomophila (strain DSM 28517 / CCUG 61470 / CECT 7985 / L48): nadA, Quinolinate synthase (Q1I6G9; physiological direction left-to-right; by sequence model)
- Pseudomonas fluorescens (strain Pf0-1): nadA, Quinolinate synthase (Q3K7X0; physiological direction left-to-right; by sequence model)
- Pseudomonas paraeruginosa (strain DSM 24068 / PA7) (Pseudomonas aeruginosa (strain PA7)): nadA, Quinolinate synthase (A6V9L0; physiological direction left-to-right; by sequence model)
- Pseudomonas putida (strain ATCC 700007 / DSM 6899 / JCM 31910 / BCRC 17059 / LMG 24140 / F1): nadA, Quinolinate synthase (A5VZW1; physiological direction left-to-right; by sequence model)
- Pseudomonas putida (strain GB-1): nadA, Quinolinate synthase (B0KTH8; physiological direction left-to-right; by sequence model)
- Pseudomonas syringae pv. syringae (strain B728a): nadA, Quinolinate synthase (Q4ZW81; physiological direction left-to-right; by sequence model)
- Pseudomonas syringae pv. tomato (strain ATCC BAA-871 / DC3000): nadA, Quinolinate synthase (Q87Y50; physiological direction left-to-right; by sequence model)
- Pyrobaculum aerophilum (strain ATCC 51768 / DSM 7523 / JCM 9630 / CIP 104966 / NBRC 100827 / IM2): nadA, Quinolinate synthase (Q8ZTS6; physiological direction left-to-right; by sequence model)
- Pyrococcus abyssi (strain GE5 / Orsay): nadA, Quinolinate synthase (Q9V2R2; physiological direction left-to-right; by sequence model)
- Ralstonia nicotianae (strain ATCC BAA-1114 / GMI1000) (Ralstonia solanacearum): nadA, Quinolinate synthase (Q8XWM5; physiological direction left-to-right; by sequence model)
- Ralstonia pickettii (strain 12J): nadA, Quinolinate synthase (B2UAP5; physiological direction left-to-right; by sequence model)
- Rhizobium meliloti (strain 1021) (Ensifer meliloti) (Sinorhizobium meliloti): nadA, Quinolinate synthase (Q92R33; physiological direction left-to-right; by sequence model)
- Rhodopirellula baltica (strain DSM 10527 / NCIMB 13988 / SH1): nadA, Quinolinate synthase (Q7UNR5; physiological direction left-to-right; by sequence model)
- Rippkaea orientalis (strain PCC 8801 / RF-1) (Cyanothece sp. (strain PCC 8801)): nadA, Quinolinate synthase (B7JYJ9; physiological direction left-to-right; by sequence model)
- Ruminiclostridium cellulolyticum (strain ATCC 35319 / DSM 5812 / JCM 6584 / H10) (Clostridium cellulolyticum): nadA, Quinolinate synthase (B8I2A5; physiological direction left-to-right; by sequence model)
- Saccharolobus solfataricus (strain ATCC 35092 / DSM 1617 / JCM 11322 / P2) (Sulfolobus solfataricus): nadA, Quinolinate synthase (Q97ZC4; physiological direction left-to-right; by sequence model)
- Salmonella agona (strain SL483): nadA, Quinolinate synthase (B5F034; physiological direction left-to-right; by sequence model)
- Salmonella choleraesuis (strain SC-B67): nadA, Quinolinate synthase (Q57RK0; physiological direction left-to-right; by sequence model)
- Salmonella enteritidis PT4 (strain P125109): nadA, Quinolinate synthase (B5QX27; physiological direction left-to-right; by sequence model)
- Salmonella gallinarum (strain 287/91 / NCTC 13346): nadA, Quinolinate synthase (B5R6A2; physiological direction left-to-right; by sequence model)
- Salmonella heidelberg (strain SL476): nadA, Quinolinate synthase (B4TC11; physiological direction left-to-right; by sequence model)
- Salmonella newport (strain SL254): nadA, Quinolinate synthase (B4SZF9; physiological direction left-to-right; by sequence model)
- Salmonella paratyphi A (strain AKU_12601): nadA, Quinolinate synthase (B5BC59; physiological direction left-to-right; by sequence model)
- Salmonella paratyphi A (strain ATCC 9150 / SARB42): nadA, Quinolinate synthase (Q5PCN5; physiological direction left-to-right; by sequence model)
- Salmonella typhi: nadA, Quinolinate synthase (Q8Z8B8; physiological direction left-to-right; by sequence model)
- Salmonella typhimurium (strain LT2 / SGSC1412 / ATCC 700720): nadA, Quinolinate synthase (P24519; physiological direction left-to-right; by sequence model)
- Serratia proteamaculans (strain 568): nadA, Quinolinate synthase (A8GB96; physiological direction left-to-right; by sequence model)
- Shewanella oneidensis (strain ATCC 700550 / JCM 31522 / CIP 106686 / LMG 19005 / NCIMB 14063 / MR-1): nadA, Quinolinate synthase (Q8EEN5; physiological direction left-to-right; by sequence model)
- Shewanella sp. (strain ANA-3): nadA, Quinolinate synthase (A0KX39; physiological direction left-to-right; by sequence model)
- Shewanella sp. (strain MR-4): nadA, Quinolinate synthase (Q0HIL9; physiological direction left-to-right; by sequence model)
- Shewanella sp. (strain MR-7): nadA, Quinolinate synthase (Q0HVB6; physiological direction left-to-right; by sequence model)
- Shigella boydii serotype 18 (strain CDC 3083-94 / BS512): nadA, Quinolinate synthase (B2TUY1; physiological direction left-to-right; by sequence model)
- Shigella boydii serotype 4 (strain Sb227): nadA, Quinolinate synthase (Q324G9; physiological direction left-to-right; by sequence model)
- Shigella dysenteriae serotype 1 (strain Sd197): nadA, Quinolinate synthase (Q32IH8; physiological direction left-to-right; by sequence model)
- Shigella flexneri: nadA, Quinolinate synthase (Q93CP9; physiological direction left-to-right; by sequence model)
- Shigella flexneri serotype 5b (strain 8401): nadA, Quinolinate synthase (Q0T6Y0; physiological direction left-to-right; by sequence model)
- Shouchella clausii (strain KSM-K16) (Alkalihalobacillus clausii): nadA, Quinolinate synthase (Q5WHS1; physiological direction left-to-right; by sequence model)
- Sinorhizobium fredii (strain NBRC 101917 / NGR234): nadA, Quinolinate synthase (C3M8U4; physiological direction left-to-right; by sequence model)
- Sinorhizobium medicae (strain WSM419) (Ensifer medicae): nadA, Quinolinate synthase (A6U7C5; physiological direction left-to-right; by sequence model)
- Sodalis glossinidius (strain morsitans): nadA, Quinolinate synthase (Q2NUL1; physiological direction left-to-right; by sequence model)
- Staphylococcus carnosus (strain TM300): nadA, Quinolinate synthase (B9DMZ6; physiological direction left-to-right; by sequence model)
- Streptomyces coelicolor (strain ATCC BAA-471 / A3(2) / M145): nadA, Quinolinate synthase (Q9F364; physiological direction left-to-right; by sequence model)
- Sulfurihydrogenibium sp. (strain YO3AOP1): nadA, Quinolinate synthase (B2V9E3; physiological direction left-to-right; by sequence model)
- Sulfurisphaera tokodaii (strain DSM 16993 / JCM 10545 / NBRC 100140 / 7) (Sulfolobus tokodaii): nadA, Quinolinate synthase (Q972D1; physiological direction left-to-right; by sequence model)
- Synechococcus elongatus (strain ATCC 33912 / PCC 7942 / FACHB-805) (Anacystis nidulans R2): nadA, Quinolinate synthase (Q9L790; physiological direction left-to-right; by sequence model)
- Synechococcus sp. (strain ATCC 27144 / PCC 6301 / SAUG 1402/1) (Anacystis nidulans): nadA, Quinolinate synthase (Q5N5W8; physiological direction left-to-right; by sequence model)
- Synechocystis sp. (strain ATCC 27184 / PCC 6803 / Kazusa): nadA, Quinolinate synthase (P74578; physiological direction left-to-right; by sequence model)
- Thermococcus gammatolerans (strain DSM 15229 / JCM 11827 / EJ3): nadA, Quinolinate synthase (C5A4G1; physiological direction left-to-right; by sequence model)
- Thermococcus kodakarensis (strain ATCC BAA-918 / JCM 12380 / KOD1) (Pyrococcus kodakaraensis (strain KOD1)): nadA, Quinolinate synthase (Q5JFX9; physiological direction left-to-right; by sequence model)
- Thermococcus onnurineus (strain NA1): nadA, Quinolinate synthase (B6YVQ4; physiological direction left-to-right; by sequence model)
- Thermodesulfovibrio yellowstonii (strain ATCC 51303 / DSM 11347 / YP87): nadA, Quinolinate synthase (B5YJJ2; physiological direction left-to-right; by sequence model)
- Thermosynechococcus vestitus (strain NIES-2133 / IAM M-273 / BP-1): nadA, Quinolinate synthase (Q8DM90; physiological direction left-to-right; by sequence model)
- Thermotoga maritima (strain ATCC 43589 / DSM 3109 / JCM 10099 / NBRC 100826 / MSB8): nadA, Quinolinate synthase (Q9X1X7; physiological direction left-to-right; by sequence model)
- Thermotoga neapolitana (strain ATCC 49049 / DSM 4359 / NBRC 107923 / NS-E): nadA, Quinolinate synthase (B9K7I7; physiological direction left-to-right; by sequence model)
- Thermotoga petrophila (strain ATCC BAA-488 / DSM 13995 / JCM 10881 / RKU-1): nadA, Quinolinate synthase (A5ILT8; physiological direction left-to-right; by sequence model)
- Thermotoga sp. (strain RQ2): nadA, Quinolinate synthase (B1LB31; physiological direction left-to-right; by sequence model)
- Thermus thermophilus (strain ATCC 27634 / DSM 579 / HB8): nadA, Quinolinate synthase (Q5SJM4; physiological direction left-to-right; by sequence model)
- Thermus thermophilus (strain ATCC BAA-163 / DSM 7039 / HB27): nadA, Quinolinate synthase (Q72JZ8; physiological direction left-to-right; by sequence model)
- Trichodesmium erythraeum (strain IMS101): nadA, Quinolinate synthase (Q112B6; physiological direction left-to-right; by sequence model)
- Trichormus variabilis (strain ATCC 29413 / PCC 7937) (Anabaena variabilis): nadA, Quinolinate synthase (Q3MBM3; physiological direction left-to-right; by sequence model)
- Vibrio campbellii (strain ATCC BAA-1116): nadA, Quinolinate synthase (A7MTL8; physiological direction left-to-right; by sequence model)
- Vibrio cholerae serotype O1 (strain ATCC 39315 / El Tor Inaba N16961): nadA, Quinolinate synthase (Q9KR14; physiological direction left-to-right; by sequence model)
- Vibrio cholerae serotype O1 (strain ATCC 39541 / Classical Ogawa 395 / O395): nadA, Quinolinate synthase (A5F769; physiological direction left-to-right; by sequence model)
- Vibrio cholerae serotype O1 (strain M66-2): nadA, Quinolinate synthase (C3LND6; physiological direction left-to-right; by sequence model)
- Vibrio parahaemolyticus serotype O3:K6 (strain RIMD 2210633): nadA, Quinolinate synthase (Q87QT6; physiological direction left-to-right; by sequence model)
- Vibrio vulnificus (strain CMCP6): nadA, Quinolinate synthase (Q8DAM0; physiological direction left-to-right; by sequence model)
- Vibrio vulnificus (strain YJ016): nadA, Quinolinate synthase (Q7MJ90; physiological direction left-to-right; by sequence model)
- Wigglesworthia glossinidia brevipalpis: nadA, Quinolinate synthase (Q8D343; physiological direction left-to-right; by sequence model)
- Xylella fastidiosa (strain 9a5c): nadA, Quinolinate synthase (Q9PC58; physiological direction left-to-right; by sequence model)
- Xylella fastidiosa (strain Temecula1 / ATCC 700964): nadA, Quinolinate synthase (Q87D18; physiological direction left-to-right; by sequence model)
- Yersinia enterocolitica serotype O:8 / biotype 1B (strain NCTC 13174 / 8081): nadA, Quinolinate synthase (A1JRP2; physiological direction left-to-right; by sequence model)
- Yersinia pestis: nadA, Quinolinate synthase (Q8ZGY8; physiological direction left-to-right; by sequence model)
- Yersinia pestis (strain Pestoides F): nadA, Quinolinate synthase (A4TNS5; physiological direction left-to-right; by sequence model)
- Yersinia pestis bv. Antiqua (strain Angola): nadA, Quinolinate synthase (A9R3A9; physiological direction left-to-right; by sequence model)
- Yersinia pestis bv. Antiqua (strain Antiqua): nadA, Quinolinate synthase (Q1CAE9; physiological direction left-to-right; by sequence model)
- Yersinia pestis bv. Antiqua (strain Nepal516): nadA, Quinolinate synthase (Q1CFN2; physiological direction left-to-right; by sequence model)
- Yersinia pseudotuberculosis serotype I (strain IP32953): nadA, Quinolinate synthase (Q66D87; physiological direction left-to-right; by sequence model)
- Yersinia pseudotuberculosis serotype IB (strain PB1/+): nadA, Quinolinate synthase (B2K8Q8; physiological direction left-to-right; by sequence model)
- Yersinia pseudotuberculosis serotype O:1b (strain IP 31758): nadA, Quinolinate synthase (A7FKQ0; physiological direction left-to-right; by sequence model)
- Yersinia pseudotuberculosis serotype O:3 (strain YPIII): nadA, Quinolinate synthase (B1JSU6; physiological direction left-to-right; by sequence model)

Literature: PMID:18674537, PMID:15967443, PMID:15937336
